RHEA:26132: 2-(5Z,8Z,11Z,14Z-eicosatetraenoyl)-glycerol + H2O = glycerol + (5Z,8Z,11Z,14Z)-eicosatetraenoate + H(+)

Participants:
- 2-(5Z,8Z,11Z,14Z-eicosatetraenoyl)-glycerol [2-arachidonoylglycerol]: CHEBI:52392; formula C23H38O4, charge 0; SMILES CCCCC/C=C\C/C=C\C/C=C\C/C=C\CCCC(=O)OC(CO)CO
- H2O [water]: CHEBI:15377; formula H2O, charge 0; SMILES O
- glycerol: CHEBI:17754; formula C3H8O3, charge 0; SMILES OCC(O)CO
- (5Z,8Z,11Z,14Z)-eicosatetraenoate [arachidonate]: CHEBI:32395; formula C20H31O2, charge -1; SMILES CCCCC/C=C\C/C=C\C/C=C\C/C=C\CCCC(=O)[O-]
- H(+) [hydron]: CHEBI:15378; formula H, charge 1; SMILES [H+]
Reaction SMILES (left to right): [H]C(CO)(CO)OC(=O)CCC/C=C\C/C=C\C/C=C\C/C=C\CCCCC.[H]O[H]>>OCC(O)CO.CCCCC/C=C\C/C=C\C/C=C\C/C=C\CCCC(=O)[O-].[H+]
Status: approved, chemically balanced.
Cross-references: Reactome R-HSA-426043.2
Specific form of: a 2-acylglycerol + H2O = glycerol + a fatty acid + H(+) (RHEA:44688)

Enzymes curated in Swiss-Prot (53 proteins, 14 organisms):
- Caenorhabditis elegans: faah-4, Monoglyceride lipase faah-4 (Q9U217; experimental; PMID:30911178)
- Homo sapiens (Human): FAAH, Fatty-acid amide hydrolase 1 (O00519; physiological direction left-to-right; experimental; PMID:21049984); CES2, Cocaine esterase (O00748; physiological direction left-to-right; experimental; PMID:21049984); ABHD16A, Phosphatidylserine lipase ABHD16A (O95870; physiological direction left-to-right; experimental; PMID:25290914); EPHX1, Epoxide hydrolase 1 (P07099; physiological direction left-to-right; experimental; PMID:24958911); ABHD2, Monoacylglycerol lipase ABHD2 (P08910; physiological direction left-to-right; experimental; PMID:26989199); CES1, Liver carboxylesterase 1 (P23141; physiological direction left-to-right; experimental; PMID:21049984); LIPE, Hormone-sensitive lipase (Q05469; physiological direction left-to-right; by similarity); PNPLA6, Patatin-like phospholipase domain-containing protein 6 (Q8IY17; physiological direction left-to-right; experimental; PMID:11927584); ABHD12, Lysophosphatidylserine lipase ABHD12 (Q8N2K0; physiological direction left-to-right; experimental; PMID:22969151, PMID:30237167); MGLL, Monoglyceride lipase (Q99685; physiological direction left-to-right; experimental; PMID:19029917, PMID:20079333, PMID:21049984, PMID:22969151, PMID:24368842); ABHD6, Monoacylglycerol lipase ABHD6 (Q9BV23; physiological direction left-to-right; experimental; PMID:22969151)
- Mus musculus (Mouse): Faah, Fatty-acid amide hydrolase 1 (O08914; physiological direction left-to-right; by similarity); Mgll, Monoglyceride lipase (O35678; physiological direction left-to-right; experimental; PMID:18096503); Lipe, Hormone-sensitive lipase (P54310; physiological direction left-to-right; experimental; PMID:21454566); Pnpla6, Patatin-like phospholipase domain-containing protein 6 (Q3TRM4; physiological direction left-to-right; by similarity); Abhd6, Monoacylglycerol lipase ABHD6 (Q8R2Y0; physiological direction left-to-right; experimental; PMID:18096503); Ces1, Liver carboxylesterase 1 (Q8VCC2; physiological direction left-to-right; by similarity); Abhd12, Lysophosphatidylserine lipase ABHD12 (Q99LR1; physiological direction left-to-right; experimental; PMID:18096503); Ephx1, Epoxide hydrolase 1 (Q9D379; physiological direction left-to-right; by similarity); Abhd2, Monoacylglycerol lipase ABHD2 (Q9QXM0; physiological direction left-to-right; by similarity); Abhd16a, Phosphatidylserine lipase ABHD16A (Q9Z1Q2; by similarity)
- Rattus norvegicus (Rat): Ephx1, Epoxide hydrolase 1 (P07687; physiological direction left-to-right; by similarity); Lipe, Hormone-sensitive lipase (P15304; physiological direction left-to-right; by similarity); Faah, Fatty-acid amide hydrolase 1 (P97612; physiological direction left-to-right; experimental; PMID:10526230, PMID:15533037, PMID:17649977); Abhd6, Monoacylglycerol lipase ABHD6 (Q5XI64; physiological direction left-to-right; by similarity); Abhd12, Lysophosphatidylserine lipase ABHD12 (Q6AYT7; by similarity); Abhd16a, Phosphatidylserine lipase ABHD16A (Q6MG55; by similarity); Mgll, Monoglyceride lipase (Q8R431; physiological direction left-to-right; experimental; PMID:17649977)
- Sus scrofa (Pig): EPHX1, Epoxide hydrolase 1 (P79381; physiological direction left-to-right; by similarity); LIPE, Hormone-sensitive lipase (Q68J42; physiological direction left-to-right; by similarity); FAAH, Fatty-acid amide hydrolase 1 (Q9TUI8; physiological direction left-to-right; experimental; PMID:10526230, PMID:12664593)
- Bos taurus (Bovine): LIPE, Hormone-sensitive lipase (P16386; physiological direction left-to-right; by similarity); ABHD12, Lysophosphatidylserine lipase ABHD12 (Q08DW9; by similarity); ABHD16A, Phosphatidylserine lipase ABHD16A (Q1JPD2; by similarity); ABHD6, Monoacylglycerol lipase ABHD6 (Q1LZ86; physiological direction left-to-right; by similarity); ABHD2, Monoacylglycerol lipase ABHD2 (Q5EA42; physiological direction left-to-right; by similarity)
- Danio rerio (Zebrafish) (Brachydanio rerio): abhd2b, Monoacylglycerol lipase ABHD2 (Q05AK6; physiological direction left-to-right; by similarity); abhd12, Lysophosphatidylserine lipase ABHD12 (Q08C93; by similarity); abhd2a, Monoacylglycerol lipase ABHD2 (Q802V6; physiological direction left-to-right; by similarity)
- Gallus gallus (Chicken): ABHD12, Lysophosphatidylserine lipase ABHD12 (Q5ZIN0; by similarity)
- Ictidomys tridecemlineatus (Thirteen-lined ground squirrel) (Spermophilus tridecemlineatus): LIPE, Hormone-sensitive lipase (Q9R101; physiological direction left-to-right; by similarity)
- Macaca fascicularis (Crab-eating macaque) (Cynomolgus monkey): CES1, Liver carboxylesterase 1 (O46421; physiological direction left-to-right; by similarity); ABHD2, Monoacylglycerol lipase ABHD2 (Q4R2Y9; physiological direction left-to-right; by similarity); ABHD12, Lysophosphatidylserine lipase ABHD12 (Q4R766; by similarity); ABHD16A, Phosphatidylserine lipase ABHD16A (Q4R8P0; by similarity)
- Oryctolagus cuniculus (Rabbit): EPHX1, Epoxide hydrolase 1 (P04068; physiological direction left-to-right; by similarity); CES2, Cocaine esterase (P14943; physiological direction left-to-right; by similarity)
- Pongo abelii (Sumatran orangutan) (Pongo pygmaeus abelii): ABHD16A, Phosphatidylserine lipase ABHD16A (Q5R6S0; by similarity); PNPLA6, Patatin-like phospholipase domain-containing protein 6 (Q5RDS0; physiological direction left-to-right; by similarity)
- Xenopus laevis (African clawed frog): abhd6-a, Monoacylglycerol lipase abhd6-A (Q6GLL2; physiological direction left-to-right; by similarity); abhd6-b, Monoacylglycerol lipase abhd6-B (Q7SY73; physiological direction left-to-right; by similarity)
- Xenopus tropicalis (Western clawed frog) (Silurana tropicalis): abhd12, Lysophosphatidylserine lipase ABHD12 (B4F753; by similarity)

Literature: PMID:21049984, PMID:24958911, PMID:25290914, PMID:17649977, PMID:18096503, PMID:11927584, PMID:24368842, PMID:22969151, PMID:20079333
